3,4-Dihydroxyfluorene + Oxygen <=> 2-Hydroxy-4-(1-oxo-1,3-dihydro-2H-inden-2-ylidene)-but-2-enoic acid
KEGG reaction R05410

Equation:
3,4-Dihydroxyfluorene + Oxygen <=> 2-Hydroxy-4-(1-oxo-1,3-dihydro-2H-inden-2-ylidene)-but-2-enoic acid

Compounds:
- Oxygen (C00007, O2)
- 3,4-Dihydroxyfluorene (C07717, C13H10O2)
- 2-Hydroxy-4-(1-oxo-1,3-dihydro-2H-inden-2-ylidene)-but-2-enoic acid (C07718, C13H10O4)

Substrate-product pairs:
- 3,4-Dihydroxyfluorene / 2-Hydroxy-4-(1-oxo-1,3-dihydro-2H-inden-2-ylidene)-but-2-enoic acid (RC01367)

Pathways:
- Polycyclic aromatic hydrocarbon degradation (map00624)
- Microbial metabolism in diverse environments (map01120)

Enzymes:
- (EC 1.13.11.-)

Comment:
- 3,4-dihydroxyfluorene 4,4a-dioxygenase
